N,N'-bis(2-hydroxybenzyl)ethylenediamine-N,N'-diacetic acid
Homo sapiens, Comparative Toxicogenomics Database, MeSH C037740

Interactions in context:
- N,N'-bis(2-hydroxybenzyl)ethylenediamine-N,N'-diacetic acid inhibits the reaction [1-Methyl-4-phenylpyridinium results in increased activity of CASP3 protein] (PMID 12523938)
- N,N'-bis(2-hydroxybenzyl)ethylenediamine-N,N'-diacetic acid inhibits the reaction [1-Methyl-4-phenyl-1,2,3,6-tetrahydropyridine results in increased expression of SNCA mRNA alternative form] (PMID 19857570)

Effects on cell and tissue processes:
- N,N'-bis(2-hydroxybenzyl)ethylenediamine-N,N'-diacetic acid inhibits the reaction [1-Methyl-4-phenylpyridinium results in increased positive regulation of hydrogen peroxide biosynthetic process], in Neural Stem Cells, Cell Line, Tumor (PMID 12523938)
- N,N'-bis(2-hydroxybenzyl)ethylenediamine-N,N'-diacetic acid inhibits the reaction [1-Methyl-4-phenylpyridinium results in increased positive regulation of superoxide anion generation], in Neural Stem Cells, Cell Line, Tumor (PMID 12523938)
